ATP1B1: innate immunity interactions
Curated in InnateDB. Organism: Homo sapiens.

ATP1B1 interacts with ELAVL1 (physical association; ATP1B1 rna). anti bait coimmunoprecipitation, epithelial cell, cervical cancer cell line, PMID 19322201
EGFR interacts with ATP1B1 (physical association). pull down, epithelial cell, carcinoma cell line, PMID 16799092; affinity chromatography technology, PMID 16799092